Relations of Homo sapiens sphingosine-1-phosphocholine in Recon X, through Pathway Commons
Pathway Commons derived these pairs by rule from the database's reactions. Any PMIDs belong to those reactions, and may not test the pair.

sphingosine-1-phosphocholine is produced from sphingomyelin d18:1(1+) [PMID 12069827].
sphingosine-1-phosphocholine is used to produce choline phosphate(1-) [PMID 9972865, 12069827]; sphingosine(1+) [PMID 9972865, 12069827].